Complex: MC1R-MC3R complex
Species: Homo sapiens
Database: CORUM
Description: Melanocortin receptors 1 (MC1) and MC3 form homo- and heterodimers, when expressed in Cos-7 cells. Treatment with agonist, partial agonist or antagonists did not modify the BRET(2) signal for any of the receptor pairs studied, suggesting that the dimerization is not regulated by ligand binding. Rather our results indicate that melanocortin receptors exist as constitutively pre-formed dimers (PMID: 15582585). The orthologous human proteins are used.
Synonyms: MC1-MC3 receptor complex; Melanocortin 1-3 receptor complex
Functions: immune response; G protein-coupled receptor signaling pathway; neuronal signal transduction
Cell line: Cos-7 cells
Purification: bioluminescence resonance energy transfer
Reference: PMID 15582585

Subunits (2):
- MC1R (melanocortin 1 receptor): Melanocyte-stimulating hormone receptor
- MC3R (melanocortin 3 receptor): Melanocortin receptor 3
